lutein biosynthesis

Organisms with evidence: Arabidopsis thaliana
Source: PlantCyc 17.0

Identifier: PWY-5947
Pathway class: C40 Carotenoid Biosynthesis
Part of: superpathway of carotenoid biosynthesis in plants
Linked pathways: δ-carotene -> α-carotene biosynthesis
References: PMID 16492736, 15012246, 10205893

Summary:
General information: Carotenoids with cyclic ends are integral constituents of plants, algae and cyanobacteria photosynthetic reaction centers. Animals, including humans, cannot synthesize carotenoids, although they are an essential source of retinoids and vitamin A. These isoprenoids pigments are lipid-soluble and are involved in a variety of functions including: protection against photooxidative stress through energy-dissipation of excess light absorbed by the antenna pigments; light-harvest for photosynthesis; the prominent lutein, as well as zeaxanthin, are involved in the reduction of cataract and macular degeneration; others are exploited as coloring agents in flowers and fruits to attract pollinators (and in industry as food colorant) and agents of seed dispersal; finally they are precursors for the plant growth hormone abscisic acid and vitamin A (for a succinct review of the applications of carotenoids, see [PMID 15012246]). Carotenoids are C40 isoprenoids which consist of eight isoprene units and can be divided in two major groups: carotene and xanthophylls. Carotenes are linear or cyclized hydrocarbons such as lycopene, α-carotene and β-carotene. Xanthophylls are oxygenated derivatives (epoxy, keto or hydroxyl groups) of carotenes; for example: lutein, zeaxanthin. The carotenoid composition varies from species to species; the concentration and composition of xanthophylls are affected by light intensity and the accumulation of specific carotenoids in fruit and flower chromoplasts is a highly, developmentally regulated process [PMID 12232210, 8485401]. Important carotenoids variations are observed during fruit ripening (for review, see [PMID 10205893]). Higher plant chloroplasts typically accumulate lutein, β-carotene, violaxanthin and neoxanthin in the thylakoid membrane-bound photosystems [PMID 1885603]. β-Carotene is generally found in the reaction center where it plays a critical photoprotective role by quenching triplet chlorophyll and singlet oxygen, and can undergo rapid degradation during photooxidation. Adjacent to the reaction centers, in the core complex proteins, β-carotene and lutein can be found [PMID 1885603, 8444169]. Finally, the surrounding antenna complexes contain xanthophylls (lutein, violaxanthin and neoxanthin) [PMID 1885603, 8444169]. In the chromoplasts of ripening fruits and flower petals, and in the chloroplasts of senescing leaves, the carotenoids are found in membranes or in oil bodies or other structures within the stroma. This pathway: Lutein is a xanthophyll carotenoid abundant in green leafy vegetables such as spinach and kale, but also found in other organisms. Lutein is used as an antioxidant and for blue light absorption. In some fruits and flowers, such as marigolds lutein is covalently bound to one or more fatty acids. In animals lutein is found in egg yolks, fats and the corpus luteum (endocrine structure in mammals, involved in the production of the progestogens during pregnancy). It is also found in a concentrated area of the macula, a small area of the retina responsible for central vision. Lutein is produced from δ-carotene in three steps via α-carotene and zeinoxanthin.

Reaction steps:
1. δ-carotene => α-carotene (EC 5.5.1.19; RXN1F-148)
   enzyme: δ-carotene β-cyclase [Chlamydomonas reinhardtii], encoded by Cre06.g267600; evidence: PMID 16143839. Note: Lycopene epsilon cyclase (CrtL-e) (LEC), chloroplast precursor MapMan: 16.1.4.4 secondary metabolism.isoprenoids.carotenoids.lycopene epsilon cyclase MapMan: 20.2.5 stress.abiotic.light
   enzyme: δ-carotene β-cyclase [Solanum lycopersicum], encoded by CrtL-b; evidence: PMID 8624411, 10205893. Note: The lycopene β-cyclase found in tomato is encoded by the CrtL-b gene which was isolated from tomato leaves. The gene was recombinantly expressed in Escherichia coli and shown to encode a protein able to add a β ring at each end of all-trans-lycopene to form all-trans-β-carotene (and the intermediate: γ-carotene). Additionally, the enzyme was shown to catalyze the formation of β-zeacarotene from all-trans neurosporene. When the gene was coexpressed in Escherichia coli with constructs containing the tomato gene CrtL-e encoding the lycopene ε-cyclase, variable amounts (depending on the constructs used) of α-carotene were obtained, showing that the same lycopene β-cyclase could be used in the formation of β-carotene and α-carotene.
2. H+ + α-carotene + NADPH + dioxygen => zeinoxanthin + NADP+ + H2O (EC 1.14.99; RXN-5961)
   enzyme: β carotene hydroxylase [Chlamydomonas reinhardtii], encoded by CHYB (CHLREDRAFT_164400); evidence: PMID 17932292, 15849308. Note: β carotene hydroxylase MapMan: 16.1.4 secondary metabolism.isoprenoids.carotenoids
   enzyme: β-ring hydroxylase [Arabidopsis thaliana], encoded by LUT5 (AT1G31800); evidence: PMID 16492736. Note: A number of Arabidopsis thaliana mutants affected in the LUT5 gene were shown to be defective in the production of lutein (18% reduction) and accumulates two lutein biosynthesis-intermediate compounds: α-carotene and α-cryptoxanthin. Moreover, a reduction in total amounts of β,β-carotenoids is observed alongside an increase in total β,ε-carotenoids. It is therefore thought that the protein encoded by this gene possesses β-ring hydroxylase activity. The enzyme has not been purified and characterized.
3. zeinoxanthin + a reduced [NADPH-hemoprotein reductase] + dioxygen => lutein + an oxidized [NADPH-hemoprotein reductase] + H2O (EC 1.14.14.158; RXN-5962)
   enzyme: ε-ring hydroxylase [Arabidopsis thaliana], encoded by LUT1 (AT3G53130); evidence: PMID 12782726, 11587509, 8837513, 14709673. Note: A number of Arabidopsis thaliana mutants affected in the LUT1 gene were shown to be defective in the production of lutein from zeinoxanthin, indicating that the enzyme encoded by this gene possesses ε-hydroxylase activity [PMID 14709673, 8837513]. The enzyme has not been purified and characterized.

Genes (5): Cre06.g267600, CrtL-b, CHYB, LUT5, LUT1
